Pathway figure: Mkx-mediated regulatory mechanisms within the TGFB signaling pathway during the development of tendon fibroblasts
Paper: The Mkx- TGF-β pathway induced the development of the myodural bridge complex in SD rats. Ji-Hang Li, et al. Front Cell Dev Biol. 2025;13(NA). PMC12391038, F1
Automatic matches of the figure's words to Homo sapiens gene names (unchecked): TGFBR1, TGFBR2, SMAD3, SMAD2, MKX, SCX, EGR1, COL22A1

Caption: Schematic representation of Mkx-mediated regulatory mechanisms within the TGF-β signaling pathway during the development of tendon fibroblasts. Pathway activation initiates through ligand binding: TGF-β1 forms a complex with TβRI/II, subsequently inducing phosphorylation of SMAD2/3. Phosphorylated SMAD2/3 complex cooperatively activate transcriptional programs associated with ECM remodeling, including Mkx expression, through engagement with promoter-specific DNA motifs. The transcription factor MKX regulates transcriptional regulation of Scx, Egr1, Col22a1, and Tgfb1, thereby facilitating collagen biosynthesis and maintaining structural integrity in tendon tissues. Mechanical loading induces integrin-mediated liberation and activation of TGF-β1, which subsequently triggers activation of the TGF-β signaling pathway. TGF-β1, transforming growth factor-β1; TβRI/II,transforming growth factor-β Receptor 1/Receptor 2; SMAD2/3, essential signal transduction proteins in the TGF-β pathway; ECM, extracellular matrix; Mkx, Mohawk Homeobox gene; Tgfb1 gene encodes the TGF-β1 protein
